PHKA (phosphorylase kinase, A-type subunits)
Signalling relations curated in SPIKE. Organism: Homo sapiens.

Family with members: PHKA2, PHKA1